An enzyme

## Reaction
* 2 S-adenosyl-L-methionine + dTDP-3-amino-3,6-dideoxy-alpha-D-galactopyranose = 2 S-adenosyl-L-homocysteine + dTDP-3-dimethylamino-3,6-dideoxy-alpha-D-galactopyranose

## Reactions in KEGG
* dTDP-3-amino-3,6-dideoxy-alpha-D-galactopyranose + 2 S-Adenosyl-L-methionine <=> dTDP-3-dimethylamino-3,6-dideoxy-alpha-D-galactopyranose + 2 S-Adenosyl-L-homocysteine (R09821)

## Substrates
* S-adenosyl-L-methionine; dTDP-3-amino-3,6-dideoxy-alpha-D-galactopyranose

## Products
* S-adenosyl-L-homocysteine; dTDP-3-dimethylamino-3,6-dideoxy-alpha-D-galactopyranose

## Pathways
* Polyketide sugar unit biosynthesis (map00523)
* Biosynthesis of secondary metabolites (map01110)

The enzyme described above: dTDP-3-amino-3,6-dideoxy-alpha-D-galactopyranose N,N-dimethyltransferase
EC 2.1.1.236
Class: Transferases > Transferring one-carbon groups > Methyltransferases
Systematic name: S-adenosyl-L-methionine:dTDP-3-amino-3,6-dideoxy-alpha-D-galactopyranose 3-N,N-dimethyltransferase
Also called: RavNMT

## Comment
* The enzyme is involved in the synthesis of dTDP-D-ravidosamine, the amino sugar moiety of the antibiotic ravidomycin V, which is produced by the bacterium Streptomyces ravidus.

## Orthologs
* dTDP-3-amino-3,6-dideoxy-alpha-D-galactopyranose N,N-dimethyltransferase (ravNMT, K20682)

## History
* EC 2.1.1.236 created 2011

## References
* Kharel MK et al. Characterization of the TDP-D-ravidosamine biosynthetic pathway: one-pot enzymatic synthesis of TDP-D-ravidosamine from thymidine-5-phosphate and glucose-1-phosphate. Org Biomol Chem 9:1799-808 (2011) PMID:21264378
